STAT4 (signal transducer and activator of transcription 4)
Signalling relations curated in SPIKE. Organism: Homo sapiens.

- Member of: STAT (family)
- Upstream: p38 activates (+) STAT4 by phosphorylation [Visconti 2000, PMID 10961885]
- Upstream: MAPK14 activates (+) STAT4 by phosphorylation [Mittelstadt 2009, PMID 19324872]
- Interacts with: IL12RB1 (IP) [PMID 16189514]; TRIM28 (Y2H) [PMID 18381204]; NMI (IP) [PMID 16189514, 17085014]; PIAS2 (IP) [PMID 16189514]